Transcription factor: Whsc1l1 (nuclear receptor binding SET domain protein 3)
Species: Mus musculus
Database: TRRUST v2
Content: regulatory links found by sentence-based text mining and checked by hand

Repressed targets (1):
- Cyp17a1 (cytochrome P450, family 17, subfamily a, polypeptide 1): PMID 20530532
